Organism: Escherichia coli (strain SE11)

Member: Elongation factor P, gene efp (ECSE_4447), UniProt B6I254
  Location: Cytoplasm
  Function: Involved in peptide bond synthesis. Alleviates ribosome stalling that occurs when 3 or more consecutive Pro residues or the sequence PPG is present in a protein, possibly by augmenting the peptidyl transferase activity of the ribosome. Modification of Lys-34 is required for alleviation.
  Evidence for the pathway: by sequence model
Member: Elongation factor protein EfpL, gene efpL (ECSE_2440), UniProt B6I8M3
  Location: Cytoplasm
  Function: Involved in peptide bond synthesis. Alleviates ribosome stalling at di-proline-containing sequences; in rare cases stalled nascent peptides lacking di-Pro can also be rescued.
  Evidence for the pathway: by sequence model

Pathway: polypeptide chain elongation (protein biosynthesis) in Escherichia coli (strain SE11).
